Succinate Signalling
Source: PathBank, through Pathway Commons. Organism: Homo sapiens.
Genes (6): HIF1A, IL1B, NLRP3, P4HA3, SIRT3, SLC1A5
Small molecules (1): L-glutamine
The pairs below are inferred automatically from reactions and complexes. Any citations are for those, not for the pair itself.

Network:
- SLC1A5 controls transport of the chemical L-glutamine [PMID 14530974].
- HIF1A interacts with IL1B [PMID 15780936]; P4HA3.
- NLRP3 interacts with SIRT3.